# hsa-miR-9-3p

Organism: Homo sapiens
Source: miRTarBase
Content: experimentally tested microRNA to target interactions; genes are those of the organism named

Repressed targets with strong evidence (23):
- ITGB1 (integrin subunit beta 1): Luciferase reporter assay; PMID 23530058
- RCOR1 (REST corepressor 1): Luciferase reporter assay, Western blot (site GTAAGAAATCACTTAGCTTTAA); Luciferase reporter assay, Western blot, Other; PMID 19118166, 21931624
- FOXO1 (forkhead box O1): Luciferase reporter assay, Western blot (site ACUGAGAGAAGCAGUCCAAAGAU, AGUAUGUCGAUCUAUUGGUUUCU); PMID 28397066
- NOTCH2 (notch receptor 2): Luciferase reporter assay, Northern blot, qRT-PCR, Western blot; PMID 27426040
- MAPK3 (mitogen-activated protein kinase 3): Western blot; PMID 28413458
- MMP9 (matrix metallopeptidase 9): Western blot; PMID 28413458
- HES1 (hes family bHLH transcription factor 1): Luciferase reporter assay, Northern blot, qRT-PCR, Western blot; PMID 27426040
- NFKB1 (nuclear factor kappa B subunit 1): Luciferase reporter assay; PMID 26354749
- ABCB1 (ATP binding cassette subfamily B member 1): Luciferase reporter assay; PMID 28260112
- TAFAZZIN (tafazzin, phospholipid-lysophospholipid transacylase): Luciferase reporter assay, qRT-PCR, Western blot; PMID 26125451
- NEUROG1 (neurogenin 1): Luciferase reporter assay; PMID 26271009
- EGFR (epidermal growth factor receptor): Luciferase reporter assay, Western blotting, qRT-PCR; PMID 32772818
- DLG1 (discs large MAGUK scaffold protein 1): Luciferase reporter assay; PMID 27535911
- DMD (dystrophin): Luciferase reporter assay; PMID 27535911
- MAPK1 (mitogen-activated protein kinase 1): Western blot; PMID 28413458
- RGS5 (regulator of G protein signaling 5): Luciferase reporter assay; PMID 25810883
- E2F1 (E2F transcription factor 1): Luciferase reporter assay, Northern blot, qRT-PCR; PMID 26459601
- EIF5A2 (eukaryotic translation initiation factor 5A2): Luciferase reporter assay, Western blotting, Microarray, Immunohistochemistry (IHC), qRT-PCR (site UUCUAAGUUGUCACCAAAGC); PMID 31938057
- CBX7 (chromobox 7): Luciferase reporter assay, qRT-PCR, Western blot; PMID 25596753
- CDH1 (cadherin 1): Luciferase reporter assay, Western blot; qRT-PCR, Western blot; PMID 27612152, 27468688
- GNAI1 (G protein subunit alpha i1): Luciferase reporter assay, Western blot, Immunohistochemical (IHC) staining; PMID 23691483
- TUG1 (taurine up-regulated 1): Luciferase reporter assay, qRT-PCR, Western blot; PMID 28053623
- PPARA (peroxisome proliferator activated receptor alpha): Luciferase reporter assay, qRT-PCR, Western blot; PMID 25592151

Weak evidence from HITS-CLIP, PMID 19536157 (3):
HSPA4L, NQO2, PCMTD1

Weak evidence from HITS-CLIP, PMID 23313552 (2):
- SEC24A (SEC24 homolog A, COPII component)
- SRCAP (Snf2 related CREBBP activator protein)

Weak evidence from HITS-CLIP, PMID 23824327 (13):
B4GALT6 C2CD2 EPB41L1 HOXD4 NUDT3 ORMDL2 PGM2 PKHD1 RUSF1 SORD TM9SF3 TMEM43 VPS13D

Weak evidence from HITS-CLIP, PMID 28735896 (1):
THRB

Weak evidence from PAR-CLIP, PMID 20371350 (6):
KLHL11, CRK, ASB6, SRSF6, GLO1, KIAA0408

Weak evidence from PAR-CLIP, PMID 21572407 (10):
- MKX (mohawk homeobox)
- BBX (BBX high mobility group box domain containing)
- FNDC3B (fibronectin type III domain containing 3B)
- FBXO28 (F-box protein 28)
- RPS6KA3 (ribosomal protein S6 kinase A3)
- SLC25A36 (solute carrier family 25 member 36)
- GTPBP2 (GTP binding protein 2)
- FRS2 (fibroblast growth factor receptor substrate 2)
- RIMOC1 (RAB7A interacting MON1-CCZ1 complex subunit 1)
- YOD1 (YOD1 deubiquitinase)

Weak evidence from PAR-CLIP, PMID 22012620 (5):
NOL9, PHOX2B, SHLD1, ZNF148, ZNF451

Weak evidence from PAR-CLIP, PMID 22100165 (13):
- TSC22D1 (TSC22 domain family member 1)
- ATP13A4 (ATPase 13A4)
- P2RX7 (purinergic receptor P2X 7)
- G2E3 (G2/M-phase specific E3 ubiquitin protein ligase)
- PKD2L2 (polycystin 2 like 2, transient receptor potential cation channel)
- ACTBL2 (actin beta like 2)
- CKS1B (CDC28 protein kinase regulatory subunit 1B)
- CREBRF (CREB3 regulatory factor)
- INO80C (INO80 complex subunit C)
- PPP3R1 (protein phosphatase 3 regulatory subunit B, alpha)
- RNF41 (ring finger protein 41)
- NHS (NHS actin remodeling regulator)
- EIF2A (eukaryotic translation initiation factor 2A)

Weak evidence from PAR-CLIP, PMID 22291592 (4):
ASB7 ITPRIPL2 SDHC SLC25A12

Weak evidence from PAR-CLIP, PMID 23446348 (10):
- KLHL15 (kelch like family member 15)
- SLC25A32 (solute carrier family 25 member 32)
- TTC9 (tetratricopeptide repeat domain 9)
- PAGR1 (PAXIP1 associated glutamate rich protein 1)
- GPR180 (G protein-coupled receptor 180)
- ELOVL5 (ELOVL fatty acid elongase 5)
- FBXL13 (F-box and leucine rich repeat protein 13)
- H2BC8 (H2B clustered histone 8)
- MTRNR2L6 (MT-RNR2 like 6 (pseudogene))
- TPD52 (tumor protein D52)

Weak evidence from PAR-CLIP, PMID 23592263 (8):
- GXYLT1 (glucoside xylosyltransferase 1)
- IMPDH1P11 (inosine monophosphate dehydrogenase 1 pseudogene 11)
- SLC38A2 (solute carrier family 38 member 2)
- ZNF460 (zinc finger protein 460)
- REST (RE1 silencing transcription factor)
- XPOT (exportin for tRNA)
- FRK (fyn related Src family tyrosine kinase)
- IGF2 (insulin like growth factor 2)

Weak evidence from PAR-CLIP, PMID 24398324 (3):
- GCC2 (GRIP and coiled-coil domain containing 2)
- PARD6B (par-6 family cell polarity regulator beta)
- CAPZA1 (capping actin protein of muscle Z-line subunit alpha 1)

Weak evidence from PAR-CLIP, PMID 26701625 (1):
RBPJ

Weak evidence from PAR-CLIP, PMID 27292025 (4):
ABHD12, LUC7L3, MDK, MTRNR2L8

Weak evidence from qRT-PCR, PMID 28413458 (1):
CXCR4
